GPI ethanolamine phosphate transferase 1 (MCD4, YKL165C, UniProt P36051); also called Morphogenesis checkpoint-dependent protein 4, Supersecretion of u-PA protein 21

Organism: Saccharomyces cerevisiae S288C
EC: 2.-.-.-
Location: Endoplasmic reticulum membrane; Multi-pass membrane protein. Golgi apparatus membrane; Multi-pass membrane protein. Vacuole membrane; Multi-pass membrane protein
General function: Involved in mannose-ethanolamine phosphotransferase act
Specific function: Ethanolamine phosphate transferase involved in glycosylphosphatidylinositol-anchor biosynthesis. Transfers ethanolamine phosphate to the first alpha-1,4-linked mannose of the glycosylphosphatidylinositol precursor of GPI-anchor. Ethanolamine phosphate on the alpha-1,4-linked mannose is essential for further mannosylation by GPI10 and is necessary for an efficient recognition of GPI lipids and GPI proteins by the GPI transamidase, for the efficient transport of GPI anchored proteins from endoplasmic reticulum to Golgi and for the physiological incorporation of ceramides into GPI anchors by lipid remodeling. Also involved in non-mitochondrial ATP movements across membrane and participates in Golgi and endoplasmic reticulum function, Also required for the incorporation of BGL2 into the cell wall

Reactions
PE(14:0/16:1(9Z)) + 6-O-[alpha-D-mannosyl-(1->4)-alpha-D-glucosaminyl]-O-acyl-1-phosphatidyl-1D-myo-inositol <=> 6-O-{2-O-[(2-aminoethyl)phosphoryl]-alpha-D-mannosyl-(1->4)-alpha-D-glucosaminyl}-O-acyl-1-phosphatidyl-1D-myo-inositol [endoplasmic reticulum] (PMID 8196765, 10514566, 14562095, 8091859, 16233801, 10069808, 11470244, 12023081, 18407956, 11102867)

Gene Ontology
Component: organelle membrane; endoplasmic reticulum membrane; cell part; membrane
Function: catalytic activity; transferase activity
Process: macromolecule modification; protein modification process; protein amino acid lipidation; GPI anchor biosynthetic process; metabolic process; macromolecule metabolic process

References
PMID 8091859, PMID 8196765, PMID 10069808, PMID 10514566, PMID 11470244, PMID 12023081, PMID 12807869, PMID 14562095, PMID 16233801, PMID 16704983, PMID 18407956